# (Gal)3 (GalNAc)1 (Glc)1 (GlcNAc)2 (LFuc)1 (Cer)1
KEGG glycan G02817

## Properties
Mass: 1404.3 (Cer)
Composition: (Gal)3 (GalNAc)1 (Glc)1 (GlcNAc)2 (LFuc)1 (Cer)1

## Cross-references
CCSD
GlyTouCan: G04715SK
JCGGDB: JCGG-STR024727
